# ZNF175 (zinc finger protein 175)

Organism: Homo sapiens
Source: CollecTRI
Content: signed transcription factor to target gene interactions collected from curated and text-mined resources

Activated targets (1):
- NTF3 (neurotrophin 3): TRRUST; PMID 19247725
